c13:0) in Acinetobacter baumannii ATCC 19606 = CIP 70.34 = JCM 6841
Subsystem of Curated model of A. baumannii ATCC 19606 (BioModels MODEL2406250008), a genome-scale metabolic model of Acinetobacter baumannii ATCC 19606 = CIP 70.34 = JCM 6841. It holds 1 reaction and 8 genes.

1. synthesis of tridecanoyl-[acyl-carrier protein], EC 1.1.1.100, 1.3.1.9, 2.3.1.41, 2.3.1.180, 4.2.1.-
   Propanoyl-[acyl-carrier protein] + 5 Malonyl-[acyl-carrier protein] + 10 NADPH -> 10 NADP+ + Tridecanoyl-[acyl-carrier protein] + 5 CO2 + 5 Acyl-carrier protein  (cytoplasm)
   Genes: PROKKA_03462 and PROKKA_00604 and (PROKKA_03267 or PROKKA_02588 or PROKKA_02772 or PROKKA_00377) and PROKKA_00091 and PROKKA_02657